Organism: Homo sapiens

Regulation collected from pathway and interaction resources:
1. ATM (Serine-protein kinase ATM) acts on [this gene product] [SPIKE; PMID 17525332]
2. MYC (Myc proto-oncogene protein) activates [this gene product] [SPIKE; PMID 17093053]
3. Signalling regulators without a cited paper, each activates [this gene product]: EIF5, MLST8, MTOR, RPTOR [Wang]
4. AR (Androgen receptor) regulates transcription of [this gene product] [HTRIdb; PMID 20610535]
5. Binding partners, no direction known: COPS6 [HPRD, Lit-BM-17; PMID 12220626]; COPS7B [HPRD, SPIKE; PMID 12220626, 16189514]; DDX24 [HPRD, SPIKE; PMID 16169070]; EIF3A [HINT, IntAct, SPIKE, Wang; PMID 17353931, 23623729, 33961781, 35271311, 17145710]; EIF3B [HINT, IntAct, Wang; PMID 18599441, 18628297, 33961781, 35271311]; EIF3C [HINT, HPRD, IntAct, Wang; PMID 10504338, 23623729, 25171412, 32680882, 32883864, 33289941, 33961781, 35489072, 37802027, 38287194, 38641729]; EIF3D [DIP, HINT, InnateDB, IntAct, Wang; PMID 18599441, 23623729, 20890303, 32680882, 32883864, 33289941, 33961781, 35489072, 37802027, 38287194, 38641729, 18628297]; EIF3F [HINT, Wang; PMID 23623729, 32680882, 32883864, 33289941, 33961781, 35489072, 37802027, 38641729]; EIF3G [HINT, Wang; PMID 33961781, 35271311]; EIF3H [HINT, Wang; PMID 19615732, 23623729, 33961781]; EIF3I [HINT, Wang; PMID 33961781, 35271311]; EIF3K [HINT, IntAct, Wang; PMID 18599441, 23623729, 33961781, 35271311, 35489072, 37802027]; EIF3L [DIP, HINT, HPRD, IntAct, SPIKE, Wang; PMID 18599441, 23623729, 25171412, 29401259, 32680882, 32883864, 33289941, 33961781, 35489072, 37802027, 38287194, 38641729, 11590142, 16189514]; EIF3M [HINT, Wang; PMID 23623729, 33961781, 35271311]; EPAS1 [HPRD, InnateDB, IntAct, Lit-BM-17; PMID 17324924]; GPAA1 [HPRD, SPIKE; PMID 16169070]; GPBP1L1 [HINT, HPRD, IntAct, SPIKE; PMID 33961781, 16189514, 17145710]; HAP1 [HPRD, SPIKE; PMID 16169070, 16713569]; IFIT1 [HINT, HPRD, InnateDB, SPIKE; PMID 10644362, 11118224, 15561726, 16189514]; NDRG1 [HPRD, SPIKE; PMID 17220478, 17145710]; NPM1 [HINT, IntAct, Lit-BM-17; PMID 26496610, 21988832, 23402259]; NSF [HPRD, SPIKE; PMID 16169070]; PRRC2A [HPRD, SPIKE; PMID 14667819, 16713569]; RUNDC3A [HPRD, HuRI, IntAct, SPIKE; PMID 16189514, 25416956]; SMAD9 [HPRD, SPIKE; PMID 15231748, 16189514]; TRIM27 [HPRD, IntAct, Lit-BM-17; PMID 10504338]

Intercellular roles and location: intracellular

Target: EIF3E
Identifier: P60228
Protein name: Eukaryotic translation initiation factor 3 subunit E